MNXR119706: reaction in the MetaNetX namespace

Reaction: carbamoyl adenylate + L-cysteino group = C-terminal S-carboxamide-L-cysteinyl residue + AMP
Not balanced or not checked.

The same reaction in each source database:
- MetaCyc RXN-15915: (O-carbamoyl)adenylate + a HypE [NiFe]-hydrogenase maturation protein => a [HypE hydrogenase maturation protein]-S-carbamoyl-L-cysteine + AMP + H+
- ModelSEED rxn44272: O-Carbamoyladenylate + HypE-Proteins = AMP + H+ + HypE-S-carboxamide
